# Calcium- and sodium-activated potassium channels
Organism: Homo sapiens
Source: scConnect, family

Members (8):
1. KCNMA1, KCNN1, KCNN2, KCNN3, KCNN4, KCNT1, KCNT2, KCNU1